Regulon: Glycine regulon
Organism: Haemophilus somnus 2336
Source: RegPrecise 3
Regulator type: RNA regulatory element
Size: 1 genes in 1 operons
Method: comparative genomics reconstruction; positions are relative to the first gene's start codon
Biological process: Glycine metabolism
Effector: Glycine
Regulator family: RF00504
Regulog: Glycine - Pasteurellales

Regulated operons:
Operon glyP
  Element: TGAAGGTAGCTGGAG... at -293 (score 29.1); GACGAACCCTTGGAG... at -212 (score 62)
  glyP (HSM_0760): Sodium/glycine symporter GlyP
